lolD, outer membrane-specific lipoprotein transporter subunit (Escherichia coli K-12)

Lipid-related gene in the LIPID MAPS Proteome Database (LMP007746). Gene ID 945670. UniProt P75957.

Synonyms: ECK1103; JW5162; ycfV
Summary: LolD is the ATP-binding component of the LolCDE lipoprotein export ABC transporter. [More information is available at EcoCyc: G6574].
Function: Part of the ABC transporter complex LolCDE involved in the translocation of mature outer membrane-directed lipoproteins, from the inner membrane to the periplasmic chaperone, LolA. Responsible for the formation of the LolA-lipoprotein complex in an ATP-dependent manner. Such a release is dependent of the sorting-signal (absence of an Asp at position 2 of the mature lipoprotein) and of LolA.
Similarity: Belongs to the ABC transporter superfamily. Lipoprotein translocase (TC 3.A.1.125) family. {ECO:0000255 HAMAP- Rule:MF_01708}.
Similarity: Contains 1 ABC transporter domain. {ECO:0000255 HAMAP- Rule:MF_01708}.
Subcellular Location: Cell inner membrane; Peripheral membrane protein.
Subunit: The complex is composed of two ATP-binding proteins (LolD) and two transmembrane proteins (LolC and LolE). {ECO:0000255 HAMAP-Rule:MF_01708, ECO:0000269 PubMed:11844772}.
KEGG pathways: ABC transporters; Lipoprotein-releasing system
GO function: ATPase activity (IEA); ATP binding (IEA); lipoprotein transporter activity (IDA)
GO process: lipoprotein transport (IDA)
GO component: ATP-binding cassette (ABC) transporter complex (IEA); plasma membrane (IDA); protein complex (IDA)
Domains: AAA+ ATPase domain; ABC transporter, conserved site; ABC_transporter-like; ABC_transpr_LolD; LolD_lipo_ATP-bd; P-loop containing nucleoside triphosphate hydrolase